EC 2.3.1.101: formylmethanofuran-tetrahydromethanopterin N-formyltransferase (BRENDA) (part 1 of 2)
Synonyms: CBH38579, formylmethanofuran: tetrahydromethanopterin formyltransferase, formylmethanofuran:5,6,7,8-tetrahydromethanopterin N5-formyltransferase, formylmethanofuran:tetrahydromethanopterin formyltransferase, formyltransferase, formyltransferase, formylmethanofuran-tetrahydromethanopterin, formyltransferase/hydrolase complex, FTR, N-formylmethanofuran(CHO-MFR):tetrahydromethanopterin(H4MPT) formyltransferase
BRENDA pathways: methanogenesis from CO2
KEGG pathways: Methane metabolism; Microbial metabolism in diverse environments
MetaCyc pathways: methanogenesis from H2 and CO2; methoxylated aromatic compound degradation II; methyl-coenzyme M oxidation to CO2; reductive acetyl coenzyme A pathway II (autotrophic methanogens)

Protein in Methanopyrus kandleri: studied in [Breitung 1992, Shima 1996, Ermler 1997, Shima 2001, Shima 2004, Shima 1998]; ftr (Q49610) (strain DSM 6324) [Shima 1995]; MK0816 (Q8TX60) [Acharya 2006]; ftr (Q49610) [Mamat 2002]
Reaction and mechanism in Methanopyrus kandleri: formylmethanofuran + 5,6,7,8-tetrahydromethanopterin = methanofuran + 5-formyl-5,6,7,8-tetrahydromethanopterin (ternary complex type mechanism) [Breitung 1992]
Natural substrates and products in Methanopyrus kandleri: formylmethanofuran + 5,6,7,8-tetrahydromethanopterin <=> methanofuran + N5-formyl-5,6,7,8-tetrahydromethanopterin [Shima 1996]; formylmethanofuran + 5,6,7,8-tetrahydromethanopterin -> methanofuran + N5-formyl-5,6,7,8-tetrahydromethanopterin [Ermler 1997]
Substrates and products in Methanopyrus kandleri: formylmethanofuran + 5,6,7,8-tetrahydromethanopterin -> methanofuran + N5-formyl-5,6,7,8-tetrahydromethanopterin (specific for tetrahydromethanopterin) [Breitung 1992]; N-furfurylformamide + 5,6,7,8-tetrahydromethanopterin -> 2-(aminomethyl)furane + N5-formyl-5,6,7,8-tetrahydromethanopterin (pseudo-substrate) [Breitung 1992]; formylmethanofuran + 5,6,7,8-tetrahydromethanopterin <=> methanofuran + N5-formyl-5,6,7,8-tetrahydromethanopterin [Shima 1995, Shima 2001]; methanofuran + 5-formyl-5,6,7,8-tetrahydromethanopterin <=> formylmethanofuran + 5,6,7,8-tetrahydromethanopterin [Mamat 2002]; formylmethanofuran + 5,6,7,8-tetrahydromethanopterin -> methanofuran + 5-formyl-5,6,7,8-tetrahydromethanopterin [Shima 1998]
Metals and ions in Methanopyrus kandleri: (NH4)2SO4 [Breitung 1992]; K2HPO4 (no activity in absence, assay mixture contains 2 M) [Breitung 1992]; salts (absolutely dependent on the presence of phosphate or sulfate salts for activity, efficiency of activation in decreasing order: K2HPO4, (NH4)2SO4, K2SO4, Na2SO4, Na2HPO4, no activation: NaCl, KCl, NH4Cl) [Breitung 1992]; salts (optimal salt concentration for activity: 1.5-2.0 M) [Shima 1995]; salts (stimulation of activity by salt 1000fold) [Shima 2001]; K+ (potassium cyclic 2,3-diphosphoglycerate required for activity at 1 M, can be substituted by other salts with strongly hydrated anions, especially by K+, the enzyme is inactive and thermolabile, and changes the oligomerization state at low salt concentrations) [Shima 2004]; potassium phosphate (required for activity at 1 M, can be substituted by other salts with strongly hydrated anions, especially by potassium cyclic 2,3-diphosphoglycerate, the enzyme is inactive and thermolabile, and changes the oligomerization state at low salt concentrations) [Shima 2004]; K3PO4 (1.0 M salt concentration is required for 50% activity at 89°C. 1.5 M salt concentration is required for 100% activity at 89°C) [Mamat 2002]
Activators (+) in Methanopyrus kandleri: potassium cyclic 2,3-diphosphoglycerate (required for activity at 1 M, can be substituted by other salts with strongly hydrated anions, especially by K+, the enzyme is inactive and thermolabile, and changes the oligomerization state at low salt concentrations) [Shima 2004]; 2,3-diphosphoglycerate (the 1 M 2,3-diphosphoglycerate the enzyme is highly active) [Shima 1998]
KM in Methanopyrus kandleri: 0.05 mM for formylmethanofuran [Breitung 1992, Shima 2001]; 0.1 mM for 5,6,7,8-tetrahydromethanopterin [Breitung 1992, Shima 2001]; 20 mM for N-Furfurylformamide [Breitung 1992]; 0.04 mM for formylmethanofuran (recombinant enzyme) [Shima 1995]; 0.05 mM for formylmethanofuran (wild-type enzyme) [Shima 1995]; 0.1 mM for 5,6,7,8-tetrahydromethanopterin (wild-type enzyme) [Shima 1995]; 0.107 mM for 5,6,7,8-tetrahydromethanopterin (recombinant enzyme) [Shima 1995]
Specific activity in Methanopyrus kandleri: 800 µmol/min/mg [Shima 2001]
Source tissue in Methanopyrus kandleri: the hyperthermophilic methanogenic archaeon grows on H2 and CO2 as sole energy source best at 98°C [Shima 2004]
Subunits in Methanopyrus kandleri: monomer (1 * 35000, SDS-PAGE) [Breitung 1992, Shima 1995]; homotetramer (composed of two dimers, each subunit is subdivided into two tightly associated lobes both consisting of a predominantly antiparallel beta sheet flanked by alpha helices forming an alpha/beta sandwich structure, amino acid composition) [Ermler 1997]; tetramer (4 * 35000) [Shima 2001]; dimer (2 * 32000, crystal structure analysis, high potassium phosphate concentration of 1.0 M) [Shima 2004]; structure analysis, at low salt conditions the enzyme is in an equilibrium of dimer, trimer and tetramer, the latter being the active and most thermostable enzyme form, the dimer is also active, but the monomer is inactive [Shima 2004]; tetramer (4 * 32000, crystal structure analysis, high potassium phosphate concentration of 1.5 M) [Shima 2004]; monomer (monomer/dimer/tetramer equilibrium. Mostly in a monomeric state at a phosphate concentration of 100 mM and which tetramerizes only potassium phosphate concentrations above 400 mM) [Mamat 2002]
Molecular weight in Methanopyrus kandleri: 35000 Da (1 * 35000, SDS-PAGE) [Breitung 1992, Shima 1995]; 35000 Da (4 * 35000) [Shima 2001]; 32000 Da (2 * 32000, crystal structure analysis, high potassium phosphate concentration of 1.0 M) [Shima 2004]; 32000 Da (4 * 32000, crystal structure analysis, high potassium phosphate concentration of 1.5 M) [Shima 2004]
pH optimum in Methanopyrus kandleri: 6.5 [Breitung 1992]; 8 (assay at) [Shima 1998]
Temperature optimum in Methanopyrus kandleri: 90 °C [Breitung 1992, Shima 2001]; 90 °C (recombinant and wild-type enzyme) [Shima 1995]; 65 °C (assay at) [Shima 1998]
Thermal stability in Methanopyrus kandleri: 90 °C (stable up to, in presence of salts) [Breitung 1992, Shima 1995, Shima 2001]; 130 °C (up to, in the presence of high lyotropic salt concentrations, mechanism of salt-dependent thermoadaption) [Ermler 1997]; the enzyme is thermostable [Shima 2004]; 90 °C (30 min, wild-type enzyme, loss of 70% activity at 0.8-1.0 M potassium phosphate) [Shima 2004]; 80 °C (50% inactivation after 20 min at 1.2 M K3PO4. No inactivation after 20 min at 1.5 M K3PO4) [Mamat 2002]; at cyclic 2,3-diphosphoglycerate concentrations prevailing in the cells of Methanopyrus kandleri the enzyme is completely thermostable. At molar concentrations also the potassium salts of phosphate and of 2,3-bisphosphoglycerate, the biosynthetic precursor of cyclic 2,3-diphosphoglycerate confer thermostability to the enzymes [Shima 1998]; 90 °C (in 0.5 M 2,3-diphosphoglycerate, the cyclohydrolase is completely stable at pH 8.0 and 90°C.) [Shima 1998]
Stability in Methanopyrus kandleri: presence of salts, 1.5 M, required for optimal stabilization, order of efficiency in protecting the enzyme from heat inactivation at 90°C: K2HPO4, (NH4)2SO4, KCl, NH4Cl, NaCl, Na2SO4, Na2HPO4 [Breitung 1992]; potassium cyclic 2,3-diphosphoglycerate and potassium phosphate stabilize the enzyme [Shima 2004]; at cyclic 2,3-diphosphoglycerate concentrations prevailing in the cells of Methanopyrus kandleri the enzyme is completely thermostable. At molar concentrations also the potassium salts of phosphate and of 2,3-bisphosphoglycerate, the biosynthetic precursor of cyclic 2,3-diphosphoglycerate confer thermostability to the enzymes [Shima 1998]
Oxidation stability in Methanopyrus kandleri: inactivated slowly under oxic conditions, purification in anaerobic chamber [Shima 2001]; stable under oxic conditions [Shima 1998]
Organic solvents in Methanopyrus kandleri: enzyme completely soluble in 80% ammonium sulfate [Breitung 1992, Shima 2001]
Crystal structure in Methanopyrus kandleri: X-ray diffraction studies of forms M, P and S [Shima 1996]; crystal form P is grown at a salt concentration of 0.3 M (NH4)2SO4, pH 7.0 [Ermler 1997]; hanging-drop vapor-diffusion method. Crystal structure at 2.0 A resolution of formyltransferase from in ternary complex with its substrates formylmethanofuran and tetrahydromethanopterin and products methanofuran and formyl-tetrahydromethanopterin. Methanofuran is embedded in an elongated cleft at the homodimer interface and fixed by multiple hydrophobic interactions. Tetrahydromethanopterin is weakly bound in a shallow and wide cleft that provides two binding sites [Acharya 2006]
Cloning in Methanopyrus kandleri: expression in Escherichia coli [Shima 1995, Shima 2001]
Purification in Methanopyrus kandleri: recombinant enzyme [Shima 1995]; in a anaerobic chamber [Shima 2001]
Names used in Methanopyrus kandleri: formyltransferase [Shima 2004]; formylmethanofuran: tetrahydromethanopterin formyltransferase [Acharya 2006]; formylmethanofuran:tetrahydromethanopterin formyltransferase [Shima 1998]

Protein in Methanosarcina barkeri: studied in [Breitung 1990a, Breitung 1990b]; ftr (P55301) [Kunow 1996, Mamat 2002]
Reaction and mechanism in Methanosarcina barkeri: formylmethanofuran + 5,6,7,8-tetrahydromethanopterin = methanofuran + 5-formyl-5,6,7,8-tetrahydromethanopterin (ternary complex type mechanism) [Breitung 1990b]
Natural substrates and products in Methanosarcina barkeri: formylmethanofuran + 5,6,7,8-tetrahydromethanopterin -> methanofuran + N5-formyl-5,6,7,8-tetrahydromethanopterin (involved in the formation of methane from CO2) [Breitung 1990b]; formylmethanofuran + 5,6,7,8-tetrahydromethanopterin <=> methanofuran + N5-formyl-5,6,7,8-tetrahydromethanopterin [Kunow 1996]
Substrates and products in Methanosarcina barkeri: formylmethanofuran + 5,6,7,8-tetrahydromethanopterin -> methanofuran + N5-formyl-5,6,7,8-tetrahydromethanopterin (i.e. 4-[N-(4,5,7-tricarboxyheptanoyl-gamma-L-glutamyl-gamma-L-glutamyl)-p-(beta-aminoethyl)phenoxymethyl]-2-(aminomethyl)furane) [Breitung 1990a]; not: N-methylformamide, formamide, formate [Breitung 1990a]; N-furfurylformamide + 5,6,7,8-tetrahydromethanopterin -> 2-(aminomethyl)furane + N5-formyl-5,6,7,8-tetrahydromethanopterin (pseudo-substrate) [Breitung 1990a]; formylmethanofuran + 5,6,7,8-tetrahydromethanopterin -> methanofuran + N5-formyl-5,6,7,8-tetrahydromethanopterin [Breitung 1990b]; methanofuran + 5-formyl-5,6,7,8-tetrahydromethanopterin <=> formylmethanofuran + 5,6,7,8-tetrahydromethanopterin [Mamat 2002]
Metals and ions in Methanosarcina barkeri: K3PO4 (0.01 M salt concentration is required for 50% activity at 37°C. 0.1 M salt concentration is required for 100% activity at 37°C) [Mamat 2002]
KM in Methanosarcina barkeri: 0.06 mM for formylmethanofuran [Breitung 1990a, Breitung 1990b]; 55 mM for N-Furfurylformamide [Breitung 1990a]; 0.04 mM for formylmethanofuran [Breitung 1990b]; 0.04 mM for 5,6,7,8-tetrahydromethanopterin [Breitung 1990b]
kcat in Methanosarcina barkeri: 1970 s-1 for 5,6,7,8-tetrahydromethanopterin [Breitung 1990b]
Specific activity in Methanosarcina barkeri: 610 µmol/min/mg [Breitung 1990b]
Subunits in Methanosarcina barkeri: monomer (1 * 32000 SDS-PAGE) [Breitung 1990b, Kunow 1996]; dimer (dimer and tetramer are about 20% and about 80%, respectively, in 20100 mM potassium phosphate at pH 7.2. The ratio is independent of the buffer concentration. Oligomers larger than a tetramer can not be detected) [Mamat 2002]; tetramer (dimer and tetramer are about 20% and about 80%, respectively, in 20100 mM potassium phosphate at pH 7.2. The ratio is independent of the buffer concentration. Oligomers larger than a tetramer can not be detected) [Mamat 2002]
Molecular weight in Methanosarcina barkeri: 32000 Da (gel filtration) [Breitung 1990b]; 32000 Da (1 * 32000 SDS-PAGE) [Kunow 1996]
pH optimum in Methanosarcina barkeri: 7 [Breitung 1990b]
Temperature optimum in Methanosarcina barkeri: 65 °C [Breitung 1990b, Kunow 1996]
Thermal stability in Methanosarcina barkeri: 65 °C (stable for more than 4 h) [Breitung 1990b]; 70 °C (up to, in presence of 1.5 M K2HPO4, hyperthermophilic enzyme) [Kunow 1996]; 80 °C (50% inactivation after 20 min at 0.05 M K3PO4. No inactivation after 20 min at 0.5 M K3PO4) [Mamat 2002]
Storage in Methanosarcina barkeri: 4°C, 50 mM Tricine/KOH, pH 8, stable for 1 week [Breitung 1990b]
Oxidation stability in Methanosarcina barkeri: stable in presence of molecular oxygen [Breitung 1990b]
Crystal structure in Methanosarcina barkeri: vapor diffusion method at 4°C, crystal structure at 1.9 A resolution [Mamat 2002]
Cloning in Methanosarcina barkeri: expression in Escherichia coli [Mamat 2002]
Purification in Methanosarcina barkeri: recombinant enzyme [Kunow 1996]

Protein in Archaeoglobus fulgidus: studied in [Schwörer 1993, Vornolt 1995]; ftr (O28076) [Mamat 2002]
Reaction and mechanism in Archaeoglobus fulgidus: formylmethanofuran + 5,6,7,8-tetrahydromethanopterin = methanofuran + 5-formyl-5,6,7,8-tetrahydromethanopterin (ternary complex type mechanism) [Schwörer 1993]
Substrates and products in Archaeoglobus fulgidus: formylmethanofuran + 5,6,7,8-tetrahydromethanopterin -> methanofuran + N5-formyl-5,6,7,8-tetrahydromethanopterin [Schwörer 1993]; methanofuran + 5-formyl-5,6,7,8-tetrahydromethanopterin <=> formylmethanofuran + 5,6,7,8-tetrahydromethanopterin [Mamat 2002]
Metals and ions in Archaeoglobus fulgidus: (NH4)2SO4 (can substitute for K2HPO4 in stimulation) [Schwörer 1993]; K2HPO4 (1.5 M stimulates 3.8fold) [Schwörer 1993]; K2HPO4 (no activity in absence, assay mixture contains 2 M) [Schwörer 1993]; K3PO4 (0.1 M salt concentration is required for 50% activity at 83°C. 1.0 M salt concentration is required for 100% activity at 83°C) [Mamat 2002]
KM in Archaeoglobus fulgidus: 0.017 mM for 5,6,7,8-tetrahydromethanopterin [Schwörer 1993]; 0.032 mM for formylmethanofuran [Schwörer 1993]
Specific activity in Archaeoglobus fulgidus: 1415 µmol/min/mg [Schwörer 1993]; 14.4 µmol/min/mg (pH 7.5, 65°C, cell extract) [Vornolt 1995]
Function in Archaeoglobus fulgidus: physiological function (the enzyme is involved in autotrophic CO2 fixation, carbon monoxide dehydrogenase pathway) [Vornolt 1995]
Source tissue in Archaeoglobus fulgidus: culture condition:H2/sulfate-grown cell [Vornolt 1995]
Subunits in Archaeoglobus fulgidus: tetramer (4 * 30000 SDS-PAGE) [Schwörer 1993]; tetramer (the enzyme already reveals a tetrameric state at salt concentrations below 0.1 M) [Mamat 2002]
Molecular weight in Archaeoglobus fulgidus: 30000 Da (4 * 30000 SDS-PAGE) [Schwörer 1993]; 125000 Da (PAGE) [Schwörer 1993]
pH optimum in Archaeoglobus fulgidus: 5 [Schwörer 1993]; 7.5 (assay at) [Vornolt 1995]
Temperature optimum in Archaeoglobus fulgidus: 70 °C [Schwörer 1993]; 65 °C (assay at) [Vornolt 1995]
Thermal stability in Archaeoglobus fulgidus: 80 °C (complete thermostability in presence of 0.5 M K2HPO4) [Schwörer 1993]; 90 °C (stable up to, in presence of salts) [Schwörer 1993]; 80 °C (50% inactivation after 20 min at 0.005 M K3PO4. No inactivation after 20 min at 0.05 M K3PO4) [Mamat 2002]
Stability in Archaeoglobus fulgidus: salts protect against heat inactivation, order of efficiency: K2HPO4, (NH4)2SO4, KCl, NH4Cl, Na2SO4, Na2HPO4 [Schwörer 1993]
Oxidation stability in Archaeoglobus fulgidus: relatively insensitive towards inactivation by molecular oxygen [Schwörer 1993]
Organic solvents in Archaeoglobus fulgidus: enzyme soluble in 60% ammonium sulfate [Schwörer 1993]
Crystal structure in Archaeoglobus fulgidus: vapor diffusion method at 4°C, crystal structure at 2.0 A resolution [Mamat 2002]
Cloning in Archaeoglobus fulgidus: expression in Escherichia coli [Mamat 2002]

Protein in Methanothermobacter thermautotrophicus: studied in [Breitung 1990a, Donnelly 1986, Leigh 1984, Breitung 1990b]; ftr (P21348) [DiMarco 1990]
Reaction and mechanism in Methanothermobacter thermautotrophicus: formylmethanofuran + 5,6,7,8-tetrahydromethanopterin = methanofuran + 5-formyl-5,6,7,8-tetrahydromethanopterin (ternary complex type mechanism) [Donnelly 1986, Breitung 1990b]
Natural substrates and products in Methanothermobacter thermautotrophicus: formylmethanofuran + 5,6,7,8-tetrahydromethanopterin <=> methanofuran + N5-formyl-5,6,7,8-tetrahydromethanopterin (involved in the formation of methane from CO2) [Donnelly 1986]; formylmethanofuran + 5,6,7,8-tetrahydromethanopterin -> methanofuran + N5-formyl-5,6,7,8-tetrahydromethanopterin (involved in the formation of methane from CO2) [Leigh 1984, Breitung 1990b]
Substrates and products in Methanothermobacter thermautotrophicus: formylmethanofuran + 5,6,7,8-tetrahydromethanopterin -> methanofuran + N5-formyl-5,6,7,8-tetrahydromethanopterin (i.e. 4-[N-(4,5,7-tricarboxyheptanoyl-gamma-L-glutamyl-gamma-L-glutamyl)-p-(beta-aminoethyl)phenoxymethyl]-2-(aminomethyl)furane) [Breitung 1990a, Leigh 1984]; not: N-methylformamide, formamide, formate [Breitung 1990a]; N-furfurylformamide + 5,6,7,8-tetrahydromethanopterin -> 2-(aminomethyl)furane + N5-formyl-5,6,7,8-tetrahydromethanopterin (pseudo-substrate) [Breitung 1990a]; formylmethanofuran + 5,6,7,8-tetrahydromethanopterin <=> methanofuran + N5-formyl-5,6,7,8-tetrahydromethanopterin (equilibrium favors transfer of the formyl group to tetrahydromethanopterin at physiological pH) [Donnelly 1986]; formylmethanofuran + 5,6,7,8-tetrahydromethanopterin -> methanofuran + N5-formyl-5,6,7,8-tetrahydromethanopterin [DiMarco 1990, Breitung 1990b]
KM in Methanothermobacter thermautotrophicus: 0.06 mM for formylmethanofuran [Breitung 1990a, Breitung 1990b]; 70 mM for N-Furfurylformamide [Breitung 1990a]; 0.05 mM for formylmethanofuran [Breitung 1990b]
kcat in Methanothermobacter thermautotrophicus: 2770 s-1 for 5,6,7,8-tetrahydromethanopterin [Breitung 1990b]
Specific activity in Methanothermobacter thermautotrophicus: 539 µmol/min/mg [Donnelly 1986]
Subunits in Methanothermobacter thermautotrophicus: tetramer (4 * 41000, SDS-PAGE before and after treatment with dimethylsuberimidate) [Donnelly 1986]; monomer (1 * 32000 SDS-PAGE) [Breitung 1990b]
Molecular weight in Methanothermobacter thermautotrophicus: 41000 Da (4 * 41000, SDS-PAGE before and after treatment with dimethylsuberimidate) [Donnelly 1986]; 32000 Da (1 * 32000 SDS-PAGE) [Breitung 1990b]
Temperature optimum in Methanothermobacter thermautotrophicus: 60 °C (assay at) [Donnelly 1986]
Cloning in Methanothermobacter thermautotrophicus: expression in Escherichia coli [DiMarco 1990]

Protein in Methylorubrum extorquens: gene ffsA [Pomper 2001]; studied in [Pomper 2002]
Reaction and mechanism in Methylorubrum extorquens: formylmethanofuran + 5,6,7,8-tetrahydromethanopterin = methanofuran + 5-formyl-5,6,7,8-tetrahydromethanopterin (pathway via enzyme complex) [Pomper 2001, Pomper 2002]; formylmethanofuran + 5,6,7,8-tetrahydromethanopterin = methanofuran + 5-formyl-5,6,7,8-tetrahydromethanopterin (enzyme complex renamed formyltransferase/hydrolase complex) [Pomper 2002]
Natural substrates and products in Methylorubrum extorquens: formylmethanofuran + 5,6,7,8-tetrahydromethanopterin <=> methanofuran + N5-formyl-5,6,7,8-tetrahydromethanopterin [Pomper 2001, Pomper 2002]
Substrates and products in Methylorubrum extorquens: formyltransferase/hydrolase complex also catalyzes the hydrolysis of formyl-methanofuran to formate [Pomper 2002]
Metals and ions in Methylorubrum extorquens: (NH4)2SO4 (1 M increases the activity 20fold) [Pomper 2001]; K2HPO4 (1.5 M stimulates 10fold) [Pomper 2001]; not: Fe, Mo, V, Wo [Pomper 2001]; NaCl (1 M increases the activity 20fold) [Pomper 2001]
KM in Methylorubrum extorquens: 0.03 mM for 5,6,7,8-tetrahydromethanopterin [Pomper 2001]; 0.05 mM for formylmethanofuran [Pomper 2001]
Subunits in Methylorubrum extorquens: enzyme is the 32000 Da subunit of enzyme complex [Pomper 2001]
Molecular weight in Methylorubrum extorquens: 310000 Da (enzyme complex with three other polypeptides that shows sequence identities with the subunits of formylmethanofuran-dehydrogenase and are required for stability of enzyme, the subunits are present in 2:2:2:2 stoichiometry) [Pomper 2001]
pH optimum in Methylorubrum extorquens: 7 [Pomper 2001]
Oxidation stability in Methylorubrum extorquens: if a single chromatographic step was performed 90% loss of activity, in 24 h 100% loss of activity [Pomper 2001]
Cloning in Methylorubrum extorquens: expression in Escherichia coli [Pomper 2001]
Purification in Methylorubrum extorquens: purification of enzyme complex [Pomper 2001]

Protein in uncultured archaeon: D1J8Z9 [Kojima 2014]
Natural substrates and products in uncultured archaeon: formylmethanofuran + 5,6,7,8-tetrahydromethanopterin -> methanofuran + 5-formyl-5,6,7,8-tetrahydromethanopterin [Kojima 2014]
Substrates and products in uncultured archaeon: formylmethanofuran + 5,6,7,8-tetrahydromethanopterin -> methanofuran + 5-formyl-5,6,7,8-tetrahydromethanopterin (the reverse reaction is difficult to measure because the free-energy change of the reverse direction is close to equilibrium but endergonic. Therefore, the reverse reaction stopps almost as soon as a small amount of substrate is converted to product) [Kojima 2014]
KM in uncultured archaeon: 0.01 mM for formylmethanofuran (pH 6.0, 10°C) [Kojima 2014]; 0.08 mM for 5,6,7,8-tetrahydromethanopterin (pH 6.0, 10°C) [Kojima 2014]
Subunits in uncultured archaeon: x * 31864, calculated from sequence [Kojima 2014]
Molecular weight in uncultured archaeon: 31864 Da (x * 31864, calculated from sequence) [Kojima 2014]
Temperature optimum in uncultured archaeon: 40 °C [Kojima 2014]
Temperature range in uncultured archaeon: 20-50 °C (20°C: about 60% of maximal activity, 50°C: about 60% of maximal activity) [Kojima 2014]
pI in uncultured archaeon: 4.7 (calculated from sequence) [Kojima 2014]
Cloning in uncultured archaeon: expression in Escherichia coli [Kojima 2014]
Names used in uncultured archaeon: CBH38579 [Kojima 2014]; formylmethanofuran:tetrahydromethanopterin formyltransferase [Kojima 2014]; FTR [Kojima 2014]

Protein in Methanothermus fervidus: ftr (Q49168) [Lehmacher 1994]
Subunits in Methanothermus fervidus: x * 41000, SDS-PAGE [Lehmacher 1994]; x * 31836, calculated from sequence [Lehmacher 1994]
Molecular weight in Methanothermus fervidus: 31836 Da (x * 31836, calculated from sequence) [Lehmacher 1994]; 41000 Da (x * 41000, SDS-PAGE) [Lehmacher 1994]
Purification in Methanothermus fervidus: partial [Lehmacher 1994]
Names used in Methanothermus fervidus: formylmethanofuran:tetrahydromethanopterin formyltransferase [Lehmacher 1994]

Protein in Archaeoglobus lithotrophicus: studied in [Vornolt 1995]
Specific activity in Archaeoglobus lithotrophicus: 0.05 µmol/min/mg (pH 7.5, 65°C, cell extract) [Vornolt 1995]
Function in Archaeoglobus lithotrophicus: physiological function (the enzyme is involved in autotrophic CO2 fixation, carbon monoxide dehydrogenase pathway) [Vornolt 1995]
Source tissue in Archaeoglobus lithotrophicus: culture condition:H2/sulfate-grown cell [Vornolt 1995]
pH optimum in Archaeoglobus lithotrophicus: 7.5 (assay at) [Vornolt 1995]
Temperature optimum in Archaeoglobus lithotrophicus: 65 °C (assay at) [Vornolt 1995]

Protein in Archaeoglobus profundus: studied in [Vornolt 1995]
Specific activity in Archaeoglobus profundus: 0.002 µmol/min/mg (pH 7.5, 65°C, cell extract) [Vornolt 1995]
Function in Archaeoglobus profundus: physiological function (the enzyme is involved in autotrophic CO2 fixation, carbon monoxide dehydrogenase pathway) [Vornolt 1995]
Source tissue in Archaeoglobus profundus: culture condition:H2/sulfate-grown cell [Vornolt 1995]
pH optimum in Archaeoglobus profundus: 7.5 (assay at) [Vornolt 1995]
Temperature optimum in Archaeoglobus profundus: 65 °C (assay at) [Vornolt 1995]

Protein in Ferroglobus placidus: chemolithoautotrophic [Vorholt 1997]
Specific activity in Ferroglobus placidus: 0.6 µmol/min/mg (pH 7.5, 65°C) [Vorholt 1997]
Function in Ferroglobus placidus: physiological function (the enzyme is involved in autotrophic CO2 fixation, carbon monoxide dehydrogenase pathway) [Vorholt 1997]
pH optimum in Ferroglobus placidus: 7.5 (assay at) [Vorholt 1997]
Temperature optimum in Ferroglobus placidus: 65 °C (assay at) [Vorholt 1997]

Protein in Methanosarcina barkeri Fusaro / DSM 804: studied in [Breitung 1990a]; ftr (P55301) [Kunow 1996]
Natural substrates and products in Methanosarcina barkeri Fusaro / DSM 804: formylmethanofuran + 5,6,7,8-tetrahydromethanopterin <=> methanofuran + N5-formyl-5,6,7,8-tetrahydromethanopterin [Kunow 1996]
Substrates and products in Methanosarcina barkeri Fusaro / DSM 804: not: N-methylformamide, formamide, formate [Breitung 1990a]

Protein in Archaeoglobus fulgidus VC-19 / DSM 4304: studied in [Schwörer 1993]
Substrates and products in Archaeoglobus fulgidus VC-19 / DSM 4304: formylmethanofuran + 5,6,7,8-tetrahydromethanopterin -> methanofuran + N5-formyl-5,6,7,8-tetrahydromethanopterin [Schwörer 1993]

Protein in Methylorubrum extorquens ATCC 14718 / DSM 1338 / JCM 2805 / NCIMB 9133 / AM1: gene ffsA [Pomper 2001]
Natural substrates and products in Methylorubrum extorquens ATCC 14718 / DSM 1338 / JCM 2805 / NCIMB 9133 / AM1: formylmethanofuran + 5,6,7,8-tetrahydromethanopterin <=> methanofuran + N5-formyl-5,6,7,8-tetrahydromethanopterin [Pomper 2001]

Protein in Methanopyrus kandleri DSM 6324: ftr (Q49610) [Mamat 2002]
Substrates and products in Methanopyrus kandleri DSM 6324: methanofuran + 5-formyl-5,6,7,8-tetrahydromethanopterin <=> formylmethanofuran + 5,6,7,8-tetrahydromethanopterin [Mamat 2002]

Protein in Methanosarcina barkeri DSM 804: ftr (P55301) [Mamat 2002]
Substrates and products in Methanosarcina barkeri DSM 804: methanofuran + 5-formyl-5,6,7,8-tetrahydromethanopterin <=> formylmethanofuran + 5,6,7,8-tetrahydromethanopterin [Mamat 2002]

References:
[Breitung 1990a] Breitung, J.; B๖rner, G.; Karrasch, M.; Berkessel, A.; Thauer, R.K. N-Furfurylformamide as a pseudo-substrate for formylmethanofuran converting enzymes from methanogenic bacteria (1990), FEBS Lett., 268, 257-260.
[Donnelly 1986] Donnelly, M.I.; Wolfe, R.S. The role of formylmethanofuran:tetrahydromethanopterin formyltransferase in methanogenesis from carbon dioxide (1986), J. Biol. Chem., 261, 16652-16659.
[Leigh 1984] Leigh, J.A.; Rinehart, K.L.; Wolfe, R.S. Structure of methanofuran, the carbon dioxide reduction factor of Methanobacterium thermoautotrophicum (1984), J. Am. Chem. Soc., 106, 3636-3640.
[Schwörer 1993] Schwörer, B.; Breitung, J.; Klein, A.R.; Stetter, K.O.; Thauer, R.K. Formylmethanofuran:tetrahydromethanopterin formyltransferase and N5,N10-methylenetetrahydromethanopterin dehydrogenase from the sulfate-reducing Archaeoglobus fulgidus: similarities with the enzymes from methanogenic Archaea (1993), Arch. Microbiol., 159, 225-232.
[Breitung 1992] Breitung, J.; Börner, G.; Scholz, S.; Linder, D.; Stetter, K.O.; Thauer, R.K. Salt dependence, kinetic properties and catalytic mechanism of N-formylmethanofuran:tetrahydromethanopterin formyltransferase from the extreme thermophile Methanopyrus kandleri (1992), Eur. J. Biochem., 210, 971-981.
[DiMarco 1990] DiMarco, A.A.; Sment, K.A.; Konisky, J.; Wolfe, R.S. The formylmethanofuran: tetrahydromethanopterin formyltransferase from Methanobacterium thermoautotrophicum delta H. Nucleotide sequence and functional expression of the cloned gene (1990), J. Biol. Chem., 265, 472-476.
[Breitung 1990b] Breitung, J.; Thauer, R.K. Formylmethanofuran: tetrahydromethanopterin formyltransferase from Methanosarcina barkeri. Identification of N5-formyltetrahydromethanopterin as the product (1990), FEBS Lett., 275, 226-230.
[Shima 1995] Shima, S.; Weiss, D.S.; Thauer, R.K. Formylmethanofuran:tetrahydromethanopterin formyltransferase (Ftr) from the hyperthermophilic Methanopyrus kandleri. Cloning, sequencing and functional expression of the ftr gene and one-step purification of the enzyme overproduced in Escherichia coli (1995), Eur. J. Biochem., 230, 906-913.
[Kunow 1996] Kunow, J.; Shima, S.; Vorholt, J.A.; Thauer, R.K. Primary structure and properties of the formyltransferase from the mesophilic Methanosarcina barkeri. Comparison with the enzymes from thermophilic and hyperthermophilic methanogens (1996), Arch. Microbiol., 165, 97-105.
[Shima 1996] Shima, S.; Thauer, R.K.; Michel, H.; Ermler, U. Crystallization and preliminary x-ray diffraction studies of formylmethanofuran:tetrahydromethanopterin formyltransferase from Methanopyrus kandleri (1996), Proteins Struct. Funct. Genet., 26, 118-120.
[Ermler 1997] Ermler, U.; Merckel, M.C.; Thauer, R.K.; Shima, S. Formylmethanofuran: tetrahydromethanopterin formyltransferase from Methanopyrus kandleri - new insights into salt-dependence and thermostability (1997), Structure, 5, 635-646.
[Pomper 2001] Pomper, B.K.; Vorholt, J.A. Characterization of the formyltransferase from Methylobacterium extorquens AM1 (2001), Eur. J. Biochem., 268, 4769-4775.
[Pomper 2002] Pomper, B.K.; Saurel, O.; Milon, A.; Vorholt, J.A. Generation of formate by the formyltransferase/hydrolase complex (Fhc) from Methylobacterium extorquens AM1 (2002), FEBS Lett., 523, 133-137.
[Shima 2001] Shima, S.; Thauer, R.K. Tetrahydromethanopterin-specific enzymes from Methanopyrus kandleri (2001), Methods Enzymol., 331, 317-353.
[Shima 2004] Shima, S.; Thauer, R.K.; Ermler, U. Hyperthermophilic and salt-dependent formyltransferase from Methanopyrus kandleri (2004), Biochem. Soc. Trans., 32, 269-272.
[Acharya 2006] Acharya, P.; Warkentin, E.; Ermler, U.; Thauer, R.K.; Shima, S. The structure of formylmethanofuran: tetrahydromethanopterin formyltransferase in complex with its coenzymes (2006), J. Mol. Biol., 357, 870-879.
[Vornolt 1995] Vornolt, J.; Kunow, J.; Stetter, K.; Thauer, R. Enzymes and coenzymes of the carbon monoxide dehydrogenase pathway for autotrophic CO2 fixation in Archaeoglobus lithotrophicus and the lack of carbon monoxide dehydrogenase in the heterotrophic A. profundus (1995), Arch. Microbiol., 163, 112-118.
[Vorholt 1997] Vorholt, J.A.; Hafenbradl, D.; Stetter, K.O.; Thauer, R.K. Pathways of autotrophic CO2 fixation and of dissimilatory nitrate reduction to N2O in Ferroglobus placidus (1997), Arch. Microbiol., 167, 19-23.
[Lehmacher 1994] Lehmacher, A. Cloning, sequencing and transcript analysis of the gene encoding formylmethanofuran: tetrahydromethanopterin formyltransferase from the hyperthermophilic Methanothermus fervidus (1994), Mol. Gen. Genet., 242, 73-80.
[Mamat 2002] Mamat, B.; Roth, A.; Grimm, C.; Ermler, U.; Tziatzios, C.; Schubert, D.; Thauer, R.K., Shima, S. Crystal structures and enzymatic properties of three formyltransferases from archaea: environmental adaptation and evolutionary relationship (2002), Protein Sci., 11, :2168-2178.
[Shima 1998] Shima, S.; Herault, D.A.; Berkessel, A.; Thauer, R.K. Activation and thermostabilization effects of cyclic 2,3-diphosphoglycerate on enzymes from the hyperthermophilic Methanopyrus kandleri (1998), Arch. Microbiol., 170, 469-472.
[Kojima 2014] Kojima, H.; Moll, J.; Kahnt, J.; Fukui, M.; Shima, S. A reversed genetic approach reveals the coenzyme specificity and other catalytic properties of three enzymes putatively involved in anaerobic oxidation of methane with sulfate (2014), Environ. Microbiol., 16, 3431-3442.